Organism: Mus musculus

Ligands in cell-cell communication lists:
- Choline: listed by MEBOCOST; metabolite transporter
- Dopamine: listed by MEBOCOST; metabolite transporter
- Histamine: listed by MEBOCOST; metabolite transporter
- L-Carnitine: listed by MEBOCOST; metabolite transporter

Receptor: Slc22a21
Protein name: Solute carrier family 22 member 21